Lysine degradation in Komagataella phaffii GS115
Subsystem of OptFlux repository model iLC915, a genome-scale metabolic model of Komagataella phaffii GS115. It holds 13 reactions and 10 genes.

- NAD+_C21H28N7O14P2 + 2-Oxoadipate_C6H8O5 + CoA_C21H36N7O16P3S -> NADH_C21H29N7O14P2 + Glutaryl-CoA_C26H42N7O19P3S + CO2_CO2 + H+_H in the cytoplasm. 2-oxoadipate dehydrogenase complex, encoded by PAS_chr2-1_0089 or PAS_chr1-3_0094.
- NAD+_C21H28N7O14P2 + Glutaryl-CoA_C26H42N7O19P3S -> Crotonoyl-CoA_C25H40N7O17P3S + NADH_C21H29N7O14P2 + CO2_CO2 + H+_H in the cytoplasm. Glutaryl-CoA:(acceptor) 2,3-oxidoreductase, no gene assigned.
- Crotonoyl-CoA_C25H40N7O17P3S + H2O_H2O -> (S)-3-Hydroxybutanoyl-CoA_C25H42N7O18P3S in the cytoplasm. (S)-3-Hydroxybutanoyl-CoA hydro-lyase, no gene assigned.
- NAD+_C21H28N7O14P2 + (S)-3-Hydroxybutanoyl-CoA_C25H42N7O18P3S -> NADH_C21H29N7O14P2 + H+_H + Acetoacetyl-CoA_C25H40N7O18P3S in the cytoplasm. (S)-3-Hydroxybutanoyl-CoA:NAD+ oxidoreductase, no gene assigned.
- NAD+_C21H28N7O14P2 + H2O_H2O + L-2-Aminoadipate 6-semialdehyde_C6H11NO3 -> L-2-Aminoadipate_C6H11NO4 + NADH_C21H29N7O14P2 + H+_H in the cytoplasm. L-2-Aminoadipate-6-semialdehyde:NAD+ 6-oxidoreductase, encoded by PAS_chr1-4_0153.
- Protein lysine_C7H13N3O2R2 + S-Adenosyl-L-methionine_C15H22N6O5S -> Protein N6-methyl-L-lysine_C8H15N3O2R2 + S-Adenosyl-L-homocysteine_C14H20N6O5S in the cytoplasm. histone-lysine N-methyltransferase, encoded by (PAS_chr1-4_0287 or PAS_chr2-2_0494) or PAS_chr3_1133.
- S-Adenosyl-L-methionine_C15H22N6O5S + Protein N6-methyl-L-lysine_C8H15N3O2R2 -> Protein N6,N6-dimethyl-L-lysine_C9H17N3O2R2 + S-Adenosyl-L-homocysteine_C14H20N6O5S in the cytoplasm. S-Adenosyl-L-methionine:cytochrome-c-L-lysine N6-methyltransferase, encoded by PAS_chr2-2_0494 or PAS_chr3_1133.
- Protein N6,N6-dimethyl-L-lysine_C9H17N3O2R2 + S-Adenosyl-L-methionine_C15H22N6O5S -> Protein N6,N6,N6-trimethyl-L-lysine_C10H20N3O2R2 + S-Adenosyl-L-homocysteine_C14H20N6O5S in the cytoplasm. S-Adenosyl-L-methionine:cytochrome-c-L-lysine N6-methyltransferase, encoded by PAS_chr2-2_0494 or PAS_chr3_1133.
- Protein N6,N6,N6-trimethyl-L-lysine_C10H20N3O2R2 + 2 H2O_H2O -> 2 Protein + N6,N6,N6-Trimethyl-L-lysine_C9H20N2O2 in the cytoplasm. Hydrolases, encoded by PAS_chr1-4_0187 or PAS_chr4_0874.
- 2-Oxoglutarate_C5H6O5 + Oxygen_O2 + N6,N6,N6-Trimethyl-L-lysine_C9H20N2O2 -> CO2_CO2 + Succinate_C4H6O4 + 3-Hydroxy-N6,N6,N6-trimethyl-L-lysine_C9H21N2O3 in the cytoplasm. N6,N6,N6-Trimethyl-L-lysine,2-oxoglutarate:oxygen oxidoreductase, no gene assigned.
- 3-Hydroxy-N6,N6,N6-trimethyl-L-lysine_C9H21N2O3 -> 4-Trimethylammoniobutanal_C7H16NO + Glycine_C2H5NO2 in the cytoplasm. 3-hydroxy-6-N-trimethyllysine aldolase, no gene assigned.
- NAD+_C21H28N7O14P2 + 4-Trimethylammoniobutanal_C7H16NO + H2O_H2O -> 4-Trimethylammoniobutanoate_C7H16NO2 + NADH_C21H29N7O14P2 + H+_H in the cytoplasm. 4-Trimethylammoniobutanal:NAD+ 1-oxidoreductase, no gene assigned.
- 4-Trimethylammoniobutanoate_C7H16NO2 + 2-Oxoglutarate_C5H6O5 + Oxygen_O2 -> Carnitine_C7H16NO3 + CO2_CO2 + Succinate_C4H6O4 in the cytoplasm. 4-Trimethylammoniobutanoate,2-oxoglutarate:oxygen oxidoreductase, encoded by PAS_chr1-1_0127 or PAS_chr1-4_0675.

Genes: PAS_chr2-1_0089, PAS_chr1-3_0094, PAS_chr1-4_0153, PAS_chr1-1_0127, PAS_chr1-4_0675, PAS_chr1-4_0187, PAS_chr4_0874, PAS_chr1-4_0287, PAS_chr2-2_0494, PAS_chr3_1133